Apobec2 (MGI:MGI:1343178)
GO-CAM causal activity model. Organism: Mus musculus.

Annotated activities:
- Apobec2 has cytidine deaminase activity [PMID 10403781]
- Apobec2 acts causally upstream of or within cytidine to uridine editing [PMID 10403781]
- Apobec2 acts causally upstream of or within mRNA modification [PMID 8626621]